GDP-D-glycero-alpha-D-manno-heptose biosynthesis in Clostridium acetobutylicum (strain ATCC 824 / DSM 792 / JCM 1419 / IAM 19013 / LMG 5710 / NBRC 13948 / NRRL B-527 / VKM B-1787 / 2291 / W)

Class: Nucleotide-sugar biosynthesis

Sub-pathway: GDP-D-glycero-alpha-D-manno-heptose from D-glycero-alpha-D-manno-heptose 7-phosphate
Step 2 of 3: D-glycero-alpha-D-manno-heptose-1,7-bisphosphate 7-phosphatase, gene gmhB (CA_C3053), UniProt Q97EQ5, EC 3.1.3.83
  D-glycero-alpha-D-manno-heptose 1,7-bisphosphate + H2O = D-glycero-alpha-D-manno-heptose 1-phosphate + phosphate [RHEA:28522]
  Cofactors: Mg(2+), Zn(2+)
  Location: Cytoplasm
  Function: Converts the D-glycero-alpha-D-manno-heptose 1,7-bisphosphate intermediate into D-glycero-alpha-D-manno-heptose 1-phosphate by removing the phosphate group at the C-7 position.
